Organism: Homo sapiens
Source: DisGeNet, disease

Members (5):
AQP1, CFTR, PKHD1, SCT, SLC4A2

Category: Choledochal Cyst, Type III